POLK: pathway-derived functional interactions
Reactome functional interaction network. Organism: Homo sapiens.

- POLK acts on [catalysis, same complex, shared input] ISG15.
- POLK acts on [catalysis, shared input] UBA7.
- POLK is acted on by [catalysis] LIG1, LIG3, XRCC1.
- POLK is functionally linked, without direction, to [same complex, shared input] AQR, CCNH, CDK7, CHD1L, CUL4A, CUL4B, DDB1, DDB2, ERCC1, ERCC2, ERCC3, ERCC4, ERCC5, ERCC6, ERCC8, GTF2H1, GTF2H2, GTF2H3, GTF2H4, GTF2H5, ISY1, MAD2L2, MNAT1, PARP1, PCNA, POLR2A, POLR2B, POLR2C, POLR2D, POLR2E, POLR2F, POLR2G, POLR2H, POLR2I, POLR2J, POLR2K, POLR2L, PPIE, PRPF19, RBX1, REV1, REV3L, RFC1, RFC2, RFC3, RFC4, RFC5, RPA1, RPA2, RPA3, RPS27A, TCEA1, TRIM25, UBA52, UBB, UBC, UBE2L6, USP10, USP7, UVSSA, XAB2, XPA, ZNF830.